A glycan

## Properties
- Mass: 1525.4 (Asn)
- Composition: (GalNAc)1 (GlcNAc)3 (LFuc)1 (Man)3 (S)1 (Asn)1

This glycan is (GalNAc)1 (GlcNAc)3 (LFuc)1 (Man)3 (S)1 (Asn)1.
KEGG glycan G12032

## Cross-references
- CCSD
- GlyTouCan: G14358WN
- JCGGDB: JCGG-STR006566
